MNXR146082: Phospholipase A2 (phosphatidate, n-C18:0) (periplasm)

Reaction: 3 H(+) (MNXM1) + octadecanoate (MNXM236) + 1-octadecanoyl-sn-glycero-3-phosphate (MNXM734212) = 3-(Phosphonooxy)-1,2-propanediyl dioctadecanoate (MNXM737489) + H2O (WATER)
Mass and charge balanced.
Compounds:
- H(+) (MNXM1; mnx:PROTON), H, charge 1, SMILES [H+]
- octadecanoate (MNXM236; chebi:25629), C18H35O2, charge -1, SMILES CCCCCCCCCCCCCCCCCC(=O)[O-]
- 1-octadecanoyl-sn-glycero-3-phosphate (MNXM734212; chebi:74565), C21H41O7P, charge -2, SMILES CCCCCCCCCCCCCCCCCC(=O)OC[C@@H](O)COP(=O)([O-])[O-]
- 3-(Phosphonooxy)-1,2-propanediyl dioctadecanoate (MNXM737489; chebi:176709), C39H77O8P, charge 0, SMILES CCCCCCCCCCCCCCCCCC(=O)OCC(COP(=O)(O)O)OC(=O)CCCCCCCCCCCCCCCCC
- H2O (WATER; mnx:WATER), H2O, charge 0, SMILES [H]O[H]
EC numbers: 3.1.1.4 (phospholipase A2)

The same reaction in each source database:
- BiGG PLIPA2A180pp (Phospholipase A2 (phosphatidate, n-C18:0) (periplasm)): 1-octadecanoyl-sn-glycerol 3-phosphate + H+ + Octadecanoate (n-C18:0) = H2O H2O + 1,2-dioctadecanoyl-sn-glycerol 3-phosphate
